Reaction class: C1b-C2b:*-*:C1c+C5a-C2b+C5a; C1c-C2b:O1a-*:C1b+R-C2b+R
KEGG reaction class RC00770 (atom-type changes at the reaction centre, the different atoms and the matched atoms)

Substrate-product pairs:
* (3S)-3-Hydroxyacyl-CoA / trans-2,3-Dehydroacyl-CoA
* trans-2,3-Dehydroacyl-CoA / (3R)-3-Hydroxyacyl-CoA
* trans-2,3-Dehydroacyl-[acyl-carrier protein] / (3R)-3-Hydroxyacyl-[acyl-carrier protein]
* (3R)-3-Hydroxyacyl-CoA / cis-2,3-Dehydroacyl-CoA

Reactions:
* (3S)-3-Hydroxyacyl-CoA <=> trans-2,3-Dehydroacyl-CoA + H2O (R02685)
* (3R)-3-Hydroxyacyl-CoA <=> trans-2,3-Dehydroacyl-CoA + H2O (R09698)
* (3R)-3-Hydroxyacyl-[acyl-carrier protein] <=> trans-2,3-Dehydroacyl-[acyl-carrier protein] + H2O (R10208)
* (3R)-3-Hydroxyacyl-CoA <=> cis-2,3-Dehydroacyl-CoA + H2O (R03224)

Pathways:
* Fatty acid biosynthesis (rn00061)
* Fatty acid elongation (rn00062)
* Metabolic pathways (rn01100)

Orthologs:
* 3-hydroxyacyl-[acyl-carrier protein] dehydratase / trans-2-decenoyl-[acyl-carrier protein] isomerase [EC:4.2.1.59 5.3.3.14] (K01716)
* 3-hydroxyacyl-[acyl-carrier-protein] dehydratase [EC:4.2.1.59] (K02372)
* enoyl-CoA hydratase [EC:4.2.1.17] (K07511)
* enoyl-CoA hydratase / long-chain 3-hydroxyacyl-CoA dehydrogenase [EC:4.2.1.17 1.1.1.211] (K07515)
* (3R)-3-hydroxyacyl-CoA dehydrogenase / 3a,7a,12a-trihydroxy-5b-cholest-24-enoyl-CoA hydratase / enoyl-CoA hydratase 2 [EC:1.1.1.- 4.2.1.107 4.2.1.119] (K12405)
* UDP-3-O-[3-hydroxymyristoyl] N-acetylglucosamine deacetylase / 3-hydroxyacyl-[acyl-carrier-protein] dehydratase [EC:3.5.1.108 4.2.1.59] (K16363)
* peroxisomal enoyl-CoA hydratase 2 [EC:4.2.1.119] (K19658)
* enoyl-CoA hydratase [EC:4.2.1.119] (K19659)
* 3-hydroxyacyl-thioester dehydratase, animal type [EC:4.2.1.-] (K22540)
* 3-hydroxyacyl-thioester dehydratase, fungi type [EC:4.2.1.-] (K22541)
